Dihydropyrimidine Dehydrogenase Deficiency (DHPD) (SMP0000179, PW000198)

Organism: Homo sapiens
Category: Metabolite Pathway / Disease

Description:
Dihydropyrimidine Dehydrogenase Deficiency (DHPD; Thymine-uraciluria) is a rare autosomal recessive disorder caused by a mutation in the DPYD gene which codes for dihydropyrimidine dehydrogenase. A deficiency in this enzyme results in accumulation of 5-hydroxymethyluracil, thymine, and uracil in urine. Symptoms include nystagmus, large liver, hypotonia, growth and mental retardation, and seizures.

Reactions:
1. Betaine + Homocysteine => Dimethylglycine + L-Methionine; in Cytosol
2. Water + Dimethylglycine => Sarcosine + Formaldehyde; catalysed by Dimethylglycine dehydrogenase, mitochondrial (DMGDH); EC 1.5.8.4; in Mitochondrion
3. Water + Sarcosine => Glycine + Formaldehyde; catalysed by Sarcosine dehydrogenase, mitochondrial (SARDH); EC 1.5.8.3; in Mitochondrial Matrix
4. Acetyl-CoA + Glycine => Coenzyme A + L-2-Amino-3-oxobutanoic acid; catalysed by 2-amino-3-ketobutyrate coenzyme A ligase, mitochondrial (GCAT); EC 2.3.1.29; in Mitochondrial Matrix
5. L-2-Amino-3-oxobutanoic acid => Carbon dioxide + Aminoacetone; in Mitochondrial Inner Membrane
6. Oxygen + Water + Aminoacetone => Ammonia + Hydrogen peroxide + Pyruvaldehyde; catalysed by Amine oxidase [flavin-containing] A (MAOA); EC 1.4.3.4; in Mitochondrial Outer Membrane
7. NAD + Pyruvaldehyde => Water + Pyruvic acid + NADH; catalysed by Aldehyde dehydrogenase, mitochondrial (ALDH2); EC 1.2.1.3; in Mitochondrial Matrix
8. Glycine + Pyruvic acid <=> L-Alanine + Glyoxylic acid; catalysed by Serine--pyruvate aminotransferase (AGXT); in Mitochondrion
9. Succinyl-CoA + Glycine => Coenzyme A + 5-Aminolevulinic acid; catalysed by 5-aminolevulinate synthase, nonspecific, mitochondrial (ALAS1); EC 2.3.1.37; in Mitochondrion
10. Glycine + L-Arginine <=> Orotidylic acid + Guanidoacetic acid; catalysed by Glycine amidinotransferase, mitochondrial (GATM); EC 2.1.4.1; in Mitochondrion
11. S-Adenosylhomocysteine + Guanidoacetic acid => Creatine + S-Adenosylmethionine; catalysed by Guanidinoacetate N-methyltransferase (GAMT); EC 2.1.1.2; in Cytosol
12. Glycine + Glycyl-tRNA + Adenosine triphosphate => Adenosine monophosphate + Glycyl-tRNA(Gly) + Pyrophosphate; catalysed by Glycine--tRNA ligase (GARS1); EC 6.1.1.14; in Cytoplasm
13. S-Adenosylhomocysteine + Sarcosine <=> Glycine + S-Adenosylmethionine; catalysed by Glycine N-methyltransferase (GNMT); EC 2.1.1.20; in Cytosol
14. Adenosine triphosphate + Glyceric acid <=> Adenosine diphosphate + 3-Phosphoglyceric acid; catalysed by Glycerate kinase (GLYCTK); EC 2.7.1.31; in Cytosol
15. NAD + 3-Phosphoglyceric acid <=> NADH + Phosphohydroxypyruvic acid; catalysed by D-3-phosphoglycerate dehydrogenase (PHGDH); EC 1.1.1.95; in Cytosol
16. Phosphohydroxypyruvic acid + L-Glutamic acid <=> Oxoglutaric acid + Phosphoserine; catalysed by Phosphoserine aminotransferase (PSAT1); EC 2.6.1.52; in Cytosol
17. Phosphoserine + Water => Phosphate + L-Serine; catalysed by Phosphoserine phosphatase (PSPH); EC 3.1.3.3; in Cytosol
18. L-Serine + Homocysteine => Water + L-Cystathionine; in Cytosol
19. L-Cystathionine + Water => L-Cysteine + Ammonia + 2-Ketobutyric acid; catalysed by Cystathionine gamma-lyase (CTH); EC 4.4.1.1; in Cytosol
20. L-Serine + Pyruvic acid <=> Hydroxypyruvic acid + L-Alanine; catalysed by Serine--pyruvate aminotransferase (AGXT); in Mitochondrion
21. L-Serine => D-Serine; catalysed by Serine racemase (SRR); in Cytosol
22. Adenosine triphosphate + L-Serine + L-Seryl-tRNA => Adenosine monophosphate + L-Seryl-tRNA(Ser) + Pyrophosphate; catalysed by Serine--tRNA ligase, cytoplasmic (SARS1); EC 6.1.1.11; in Cytoplasm
23. L-Serine <=> Ammonia + Pyruvic acid; catalysed by L-serine dehydratase/L-threonine deaminase (SDS); in Cytosol
24. Tetrahydrofolic acid + L-Serine <=> Glycine + 5,10-Methylene-THF + Water; catalysed by Serine hydroxymethyltransferase, cytosolic (SHMT1); EC 2.1.2.1; in Cytosol
25. 5,10-Methylene-THF + Glycine + Water <=> L-Serine + Tetrahydrofolic acid; catalysed by Serine hydroxymethyltransferase, mitochondrial (SHMT2); EC 2.1.2.1; in Mitochondrial Matrix
26. 8-[(Aminomethyl)sulfanyl]-6-sulfanyloctanoic acid + Tetrahydrofolic acid => Ammonia + Dihydrolipoate + 5,10-Methylene-THF; catalysed by Aminomethyltransferase, mitochondrial (AMT); EC 2.1.2.10; in Mitochondrion
27. NAD + Dihydrolipoate => (R)-lipoic acid + NADH; catalysed by Dihydrolipoyl dehydrogenase, mitochondrial (DLD); EC 1.8.1.4; in Mitochondrion
28. (R)-lipoic acid + Glycine => Carbon dioxide + 8-[(Aminomethyl)sulfanyl]-6-sulfanyloctanoic acid; catalysed by Glycine dehydrogenase [decarboxylating], mitochondrial (GLDC); EC 1.4.4.2; in Mitochondrion

Linked pathways:
Gluconeogenesis (SMP0000128) via 3-Phosphoglyceric acid; Sphingolipid Metabolism (SMP0000034) via L-Serine; Glycolysis (SMP0000040) via 3-Phosphoglyceric acid; Pyruvate Metabolism (SMP0000060) via Pyruvic acid; Cysteine Metabolism (SMP0000013) via L-Cysteine

Proteins:
Glycine N-methyltransferase (GNMT, Q14749); Amine oxidase [flavin-containing] A (MAOA, P21397); Serine racemase (SRR, Q9GZT4); Phosphoserine aminotransferase (PSAT1, Q9Y617); Glycine dehydrogenase [decarboxylating], mitochondrial (GLDC, P23378); Glycerate kinase (GLYCTK, Q8IVS8); Cystathionine gamma-lyase (CTH, P32929); Glycine--tRNA ligase (GARS1, P41250); Phosphoserine phosphatase (PSPH, P78330); Serine--tRNA ligase, cytoplasmic (SARS1, P49591); 2-amino-3-ketobutyrate coenzyme A ligase, mitochondrial (GCAT, O75600); Dihydrolipoyl dehydrogenase, mitochondrial (DLD, P09622); Dimethylglycine dehydrogenase, mitochondrial (DMGDH, Q9UI17); Aldehyde dehydrogenase, mitochondrial (ALDH2, P05091); 5-aminolevulinate synthase, nonspecific, mitochondrial (ALAS1, P13196); Glycine amidinotransferase, mitochondrial (GATM, P50440); D-3-phosphoglycerate dehydrogenase (PHGDH, O43175); L-serine dehydratase/L-threonine deaminase (SDS, P20132); Guanidinoacetate N-methyltransferase (GAMT, Q14353); Aminomethyltransferase, mitochondrial (AMT, P48728); Serine hydroxymethyltransferase, cytosolic (SHMT1, P34896); Sarcosine dehydrogenase, mitochondrial (SARDH, Q9UL12); Serine hydroxymethyltransferase, mitochondrial (SHMT2, P34897); Serine--pyruvate aminotransferase (AGXT, P21549)

Metabolites:
(R)-lipoic acid; 2-Ketobutyric acid; 3-Phosphoglyceric acid; 5,10-Methylene-THF; 5-Aminolevulinic acid; 8-[(Aminomethyl)sulfanyl]-6-sulfanyloctanoic acid; Acetyl-CoA; Adenosine diphosphate; Adenosine monophosphate; Adenosine triphosphate; Aminoacetone; Ammonia; Carbon dioxide; Coenzyme A; Creatine; D-Serine; Dihydrolipoate; Dimethylglycine; Formaldehyde; Glyceric acid; Glycine; Glyoxylic acid; Guanidoacetic acid; Homocysteine; Hydrogen peroxide; Hydroxypyruvic acid; L-2-Amino-3-oxobutanoic acid; L-Alanine; L-Arginine; L-Cystathionine; L-Cysteine; L-Glutamic acid; L-Methionine; L-Serine; NAD; NADH; Orotidylic acid; Oxoglutaric acid; Oxygen; Phosphate; Phosphohydroxypyruvic acid; Phosphoserine; Pyrophosphate; Pyruvaldehyde; Pyruvic acid; S-Adenosylhomocysteine; S-Adenosylmethionine; Sarcosine; Succinyl-CoA; Tetrahydrofolic acid; Water; Betaine

References:
PMID 6488556, PMID 10071185, PMID 2109146, PMID 7491709, PMID 3418353, PMID 3387449, PMID 1886775, PMID 8561277, PMID 3582651, PMID 3562250, PMID 10712613, PMID 14702039, PMID 10591208, PMID 10767172